RHEA:48892: protein O-GlcNAcase

Enzyme classification: EC 3.2.1.169, protein O-GlcNAcase
Equation: 3-O-(N-acetyl-beta-D-glucosaminyl)-L-threonyl-[protein] + H2O = L-threonyl-[protein] + N-acetyl-D-glucosamine
Left side:
- 3-O-(N-acetyl-beta-D-glucosaminyl)-L-threonyl-[protein]: GENERIC:12252; reactive part O-(N-acetyl-beta-D-glucosaminyl)-L-threonine residue (CHEBI:90840)
- H2O [water]: CHEBI:15377; formula H2O, charge 0; SMILES O
Right side:
- L-threonyl-[protein]: GENERIC:11060; reactive part L-threonine residue (CHEBI:30013)
- N-acetyl-D-glucosamine: CHEBI:506227; formula C8H15NO6, charge 0; SMILES CC(=O)N[C@H]1C(O)O[C@H](CO)[C@@H](O)[C@@H]1O
Reaction SMILES (left to right): *N[C@H](C(*)=O)[C@@H](C)O[C@@H]1O[C@H](CO)[C@@H](O)[C@H](O)[C@H]1NC(C)=O.[H]O[H]>>*N[C@H](C(*)=O)[C@@H](C)O.CC(=O)N[C@H]1C(O)O[C@H](CO)[C@@H](O)[C@@H]1O
Status: approved, chemically balanced.
Gene Ontology function: GO:0102571 [protein]-3-O-(N-acetyl-D-glucosaminyl)-L-serine/L-threonine O-N-acetyl-alpha-D-glucosaminase activity
Cross-references: MetaCyc RXN-11891; KEGG R09673

Enzymes curated in Swiss-Prot (7 proteins, 7 organisms):
- Bacteroides thetaiotaomicron (strain ATCC 29148 / DSM 2079 / JCM 5827 / CCUG 10774 / NCTC 10582 / VPI-5482 / E50): BT_4395, O-GlcNAcase BT_4395 (Q89ZI2; experimental; PMID:16565725)
- Clostridium perfringens (strain ATCC 13124 / DSM 756 / JCM 1290 / NCIMB 6125 / NCTC 8237 / Type A): nagJ, O-GlcNAcase NagJ (Q0TR53; experimental; PMID:16541109, PMID:18721751, PMID:22365600)
- Homo sapiens (Human): OGA, Protein O-GlcNAcase (O60502; experimental; PMID:11148210, PMID:11788610, PMID:18586680, PMID:20863279, PMID:22365600, PMID:28939839, PMID:20673219)
- Mus musculus (Mouse): Oga, Protein O-GlcNAcase (Q9EQQ9; experimental; PMID:16517082)
- Oceanicola granulosus (strain ATCC BAA-861 / DSM 15982 / KCTC 12143 / HTCC2516): OG2516_04129, Protein O-GlcNAcase (Q2CEE3; experimental; PMID:20863279)
- Rattus norvegicus (Rat): Oga, Protein O-GlcNAcase (Q8VIJ5; experimental; PMID:8034696)
- Clostridium perfringens (strain 13 / Type A): nagJ, O-GlcNAcase NagJ (Q8XL08; by similarity)

Literature: PMID:16533067, PMID:11148210, PMID:16541109, PMID:16584714, PMID:16565725, PMID:11788610, PMID:18721751, PMID:20673219, PMID:22365600, PMID:16517082, PMID:8034696, PMID:18586680, PMID:20863279
